A lipid-related gene of Drosophila melanogaster (LIPID MAPS Proteome Database).

Catalytic Activity: Palmitoyl-CoA + [protein]-L-cysteine = [protein]-S-palmitoyl-L-cysteine + CoA.
Similarity: Belongs to the DHHC palmitoyltransferase family.
Similarity: Contains 1 DHHC-type zinc finger.
Similarity: Contains DHHC-type zinc finger.
GO function: protein-cysteine S-palmitoyltransferase activity (ISS); zinc ion binding (IEA)
GO process: protein palmitoylation (ISS)
GO component: Golgi apparatus (IDA); integral component of membrane (IEA)
Domains: Zinc finger, DHHC-type, palmitoyltransferase

This is CG5880, CG5880 gene product from transcript CG5880-RA (Drosophila melanogaster).